bolA
Escherichia coli K-12 MG1655, RegulonDB 14.5

Location: 454472-454789, forward strand
Promoter sequences: the transcription start is the capital letter

Genes in order:
1. bolA (b0435): DNA-binding transcriptional dual regulator BolA

Transcription units:
- bolA, from promoter bolAp2 (sigma70), start -123 from bolA, sequence ctggtaaaagaaacactgatgcgaggcctgtgtttcaatctttaaatcagtaaacttcatAcgcttgacggaaaaaccagg; ends at a mapped terminator. Weak evidence, PMID 2684651.
- bolA, from promoter bolAp (sigma38), start -38 from bolA, sequence aacctaaatatttgttgttaagctgcaatggaaacggtaaaagcggctagtatttaaaggGatggatgacatctcagcgtt; activated by ppGpp; repressed by H-NS, OmpR-P; ends at a mapped terminator. Weak evidence, PMID 2684651, 1906064, 21219458.
- bolA, from promoter bolAp1 (sigma70), start -38 from bolA, sequence aacctaaatatttgttgttaagctgcaatggaaacggtaaaagcggctagtatttaaaggGatggatgacatctcagcgtt; repressed by OmpR-P, H-NS; ends at a mapped terminator. Weak evidence, PMID 2684651, 1906064, 21219458.
